Class: G protein-coupled receptor

Ligands:
1. lymphocyte antigen 86 [LY86] (agonist; pKd 8.3; human; PMID 42302104)

Target: GPRC5B
Family: Class C Orphans
Genes: human GPRC5B; mouse Gprc5b; rat Gprc5b